(1S,2R,4S)-Neo-dihydrocarveol (cpd08270) in ModelSEED biochemistry

formula C10H18O, charge 0, mass 154.0; SMILES C=C(C)[C@H]1CC[C@H](C)[C@H](O)C1; InChIKey KRCZYMFUWVJCLI-LPEHRKFASA-N

Synonyms: (-)-neodihydrocarveol; (1R,2S,5S)-2-methyl-5-(prop-1-en-2-yl)cyclohexanol; (1R,2S,5S)-5-isopropenyl-2-methylcyclohexanol; (1S,2R,4S)-neodihydrocarveol; (1S,2R,4S)-p-menth-8-en-2-ol

KEGG C11416; MetaCyc CPD-10034; ChEBI 158

Formed in:
- NADPH + (R)-(+)-Citronellal => NADP + H+ + (1S,2R,4S)-Neo-dihydrocarveol (rxn35824, EC 1.1.1.71)
- NADH + (R)-(+)-Citronellal => NAD + H+ + (1S,2R,4S)-Neo-dihydrocarveol (rxn35825, EC 1.1.1.71)
- NADPH + (S)-(-)-Citronellal => NADP + H+ + (1S,2R,4S)-Neo-dihydrocarveol (rxn35826, EC 1.1.1.71)
- NADH + (S)-(-)-Citronellal => NAD + H+ + (1S,2R,4S)-Neo-dihydrocarveol (rxn35827, EC 1.1.1.71)
- NADPH + Decanal => NADP + 3 H+ + (1S,2R,4S)-Neo-dihydrocarveol (rxn35828, EC 1.1.1.71)
- NADH + Decanal => NAD + 3 H+ + (1S,2R,4S)-Neo-dihydrocarveol (rxn35829, EC 1.1.1.71)
- NADPH + H+ + Geranial => NADP + (1S,2R,4S)-Neo-dihydrocarveol (rxn35830, EC 1.1.1.71)
- NADH + H+ + Geranial => NAD + (1S,2R,4S)-Neo-dihydrocarveol (rxn35831, EC 1.1.1.71)
Consumed in:
- (1S,2R,4S)-Neo-dihydrocarveol => 2 H+ + (1S,4S)-Dihydrocarvone (rxn04251, EC 1.1.1.296)
- NADP + (1S,2R,4S)-Neo-dihydrocarveol => NADPH + H+ + 4-isopropylcyclohexenecarbaldehyde (rxn35822, EC 1.1.1.71)
- NAD + (1S,2R,4S)-Neo-dihydrocarveol => NADH + H+ + 4-isopropylcyclohexenecarbaldehyde (rxn35823, EC 1.1.1.71)
- NAD + (1S,2R,4S)-Neo-dihydrocarveol <=> NADH + H+ + (1S,4S)-Dihydrocarvone (rxn39701)